beta-D-GalNAc-(1->3)-alpha-L-Rha-(1->4)-alpha-D-GlcNAc-(1->4)-beta-D-Gal-(1->3)-GalNAc-PP-Und (cpd47226) in ModelSEED biochemistry

formula C91H149N3O31P2, charge -2, mass 1843.127; SMILES CC(=O)N[C@H]1[C@@H](O[C@@H]2[C@H](O)[C@@H](O)[C@H](O[C@H]3[C@@H](O)[C@@H](CO)O[C@H](OP(=O)([O-])OP(=O)([O-])OC/C=C(/C)CC/C=C(/C)CC/C=C(/C)CC/C=C(/C)CC/C=C(/C)CC/C=C(/C)CC/C=C(/C)CC/C=C(/C)CC/C=C(\C)CC/C=C(\C)CCC=C(C)C)[C@@H]3NC(C)=O)O[C@@H]2CO)O[C@H](CO)[C@@H](O[C@@H]2O[C@@H](C)[C@H](O)[C@@H](O[C@@H]3O[C@H](CO)[C@H](O)[C@H](O)[C@H]3NC(C)=O)[C@H]2O)[C@@H]1O; InChIKey TWWREJABFCRNIW-CFPRDXJXSA-L

Synonyms: N-acetyl-beta-D-galactosaminyl-(1->3)-alpha-L-rhamnosyl-(1->4)-N-acetyl-alpha-D-glucosaminyl-[1->4]-beta-D-galactosyl-[1->3]-N-acetyl-alpha-D-galactosamine-diphospho-ditrans,octacis-undecaprenol

MetaCyc CPD-24101

Formed in:
- UDP-GalNAc + alpha-L-Rha-(1->4)-alpha-D-GlcNAc-(1->4)-beta-D-Gal-(1->3)-GalNAc-PP-Und <=> UDP + H+ + beta-D-GalNAc-(1->3)-alpha-L-Rha-(1->4)-alpha-D-GlcNAc-(1->4)-beta-D-Gal-(1->3)-GalNAc-PP-Und (rxn59125)
- H+ [outside] + beta-D-GalNAc-(1->3)-alpha-L-Rha-(1->4)-alpha-D-GlcNAc-(1->4)-beta-D-Gal-(1->3)-GalNAc-PP-Und [inside] <=> H+ [inside] + beta-D-GalNAc-(1->3)-alpha-L-Rha-(1->4)-alpha-D-GlcNAc-(1->4)-beta-D-Gal-(1->3)-GalNAc-PP-Und [outside] (rxn59295)
Consumed in:
- 2 beta-D-GalNAc-(1->3)-alpha-L-Rha-(1->4)-alpha-D-GlcNAc-(1->4)-beta-D-Gal-(1->3)-GalNAc-PP-Und <=> H+ + Bactoprenyl diphosphate + Escherichia coli serotype O:107 O antigen (rxn60008)